poly(ADP-ribose) polymerase 1
Class: enzyme
Family: Poly ADP-ribosylating PARPs and poly(ADP-ribose) glycohydrolase
Genes: human PARP1; mouse Parp1; rat Parp1

Ligands:
1. Approved drug: ciclopirox (inhibitor, inhibition; pIC50 6.8; human; PMID 18713665)
2. Approved drug: fluzoparib (inhibitor, inhibition; pIC50 8.1; human; PMID 37843892)
3. Approved drug: niraparib (inhibitor, inhibition; pIC50 8.4; human; PMID 19873981)
4. Approved drug: olaparib (inhibitor, inhibition; pIC50 8.3; human; PMID 18800822, 12857389)
5. Approved drug: pamiparib (inhibitor, inhibition; pIC50 8.9; human; PMID 33264017)
6. Approved drug: rucaparib (inhibitor, inhibition; pKi 8.9; human; PMID 17363489)
7. Approved drug: talazoparib (inhibitor, inhibition; human; PMID 25195882)
8. AG14361 (inhibitor, inhibition, selective; pKi 8.2; human; PMID 12519059)
9. AZ1366 (inhibitor, inhibition; pIC50 6.2; human; PMID 25815142)
10. KU0058948 (inhibitor, inhibition; pKd 7.7; human; PMID 19354255)
11. MC2050 (inhibitor, inhibition, selective; pIC50 8.0; human)
12. MC2050 (inhibitor, inhibition, selective; pIC50 6.9; human; PMID 21365766)
13. ME0328 (inhibitor, inhibition; pIC50 5.2; human; PMID 24188023)
14. PARP1 inhibitor (S)-G9 (inhibitor, inhibition; pIC50 9.7; human)
15. PJ34 (inhibitor, inhibition; pIC50 7.7; human; PMID 18713665)
16. compound 10b [PMID: 26222319] (inhibitor, inhibition; pKd 7.1; human; PMID 26222319)
17. compound 5 [Tomassi et al., 2020] (inhibitor, inhibition; pIC50 7.1; human)
18. compound 9 [Lin et al., 2023] (inhibitor, inhibition; human)
19. dual VEGFR/PARP inhibitor 14b (inhibitor, inhibition; pIC50 7.2; human; PMID 37616488)
20. lerzeparib (inhibitor, inhibition; pIC50 8.6; human)
21. palacaparib (inhibitor, inhibition, selective; pIC50 8.3; human)
22. saruparib (inhibitor, inhibition, selective; pIC50 8.4; human)
23. venadaparib (inhibitor, inhibition; pIC50 8.3; human)